Paraoxon
Cavia, Comparative Toxicogenomics Database, MeSH D010261

Paraoxon results in decreased activity of protein:
- ACHE (PMID 19428926)

Interactions in context:
- asoxime chloride inhibits the reaction [Paraoxon results in decreased activity of ACHE protein] (PMID 19428926)
- Obidoxime Chloride inhibits the reaction [Paraoxon results in decreased activity of ACHE protein] (PMID 19428926)
